Organism: Mus musculus

Receptors in cell-cell communication lists:
- Sctr (Secretin receptor): listed by Baccin 2020, Cain 2020, CellChatDB v2, CellTalkDB, ConnectomeDB2025, NicheNet v1, Skelly 2018, Yuzwa 2016; [this ligand] signalling; secreted signaling; KEGG: mmu04080; inferred from the human pair; secreted ligand; curators' verdict: not expressed; PMID 24904528, 7612008, 7782300, 8579602, 9437714, 9440501
- Vipr1 (Vasoactive intestinal polypeptide receptor 1): listed by Baccin 2020, Cain 2020, ConnectomeDB2025, Ding 2016, NicheNet v1, OmniPath ligrecextra, Skelly 2018, Yuzwa 2016; inferred from the human pair; secreted ligand; curators' verdict: not expressed; PMID 12133828, 9437714
- Vipr2 (Vasoactive intestinal polypeptide receptor 2): listed by Baccin 2020, Cain 2020, CellTalkDB, NicheNet v1, OmniPath ligrecextra, Skelly 2018; secreted ligand; curators' verdict: not expressed; PMID 9437714
- Adrb2 (Beta-2 adrenergic receptor): listed by NicheNet v1, OmniPath ligrecextra; predicted; PMID 32196115
- Adrb3 (Beta-3 adrenergic receptor): listed by NicheNet v1, OmniPath ligrecextra; predicted; PMID 32196115
- Gpr20 (G protein-coupled receptor 20): listed by NicheNet v1, OmniPath ligrecextra; predicted; PMID 32196115
- Pth1r (Parathyroid hormone/parathyroid hormone-related peptide receptor): listed by NicheNet v1, OmniPath ligrecextra; predicted; PMID 32196115
- Ramp2 (Receptor activity-modifying protein 2): listed by NicheNet v1, OmniPath ligrecextra; predicted; PMID 32196115
- Ramp3 (Receptor activity-modifying protein 3): listed by NicheNet v1, OmniPath ligrecextra; predicted; PMID 32196115
- Tshr (Thyrotropin receptor): listed by NicheNet v1, OmniPath ligrecextra; predicted; PMID 32196115
- A0A0R4J100: listed by OmniPath ligrecextra; PMID 32196115
- Adcyap1r1 (Pituitary adenylate cyclase-activating polypeptide type I receptor): listed by NicheNet v1
- Adora2a (Adenosine receptor A2a): listed by NicheNet v1; predicted
- Adora2b (Adenosine receptor A2b): listed by NicheNet v1; predicted
- Adrb1 (Beta-1 adrenergic receptor): listed by NicheNet v1; predicted
- Avpr2 (Vasopressin V2 receptor): listed by NicheNet v1; predicted
- Calcr (Calcitonin receptor): listed by NicheNet v1; predicted
- Calcrl (Calcitonin gene-related peptide type 1 receptor): listed by NicheNet v1; predicted
- Crhr1 (Corticotropin-releasing hormone receptor 1): listed by NicheNet v1; predicted
- Crhr2 (Corticotropin-releasing hormone receptor 2): listed by NicheNet v1; predicted
- Drd1 (Dopamine receptor D1): listed by NicheNet v1; predicted
- Drd5 (Dopamine receptor D5): listed by NicheNet v1; predicted
- Fshr (Follicle-stimulating hormone receptor): listed by NicheNet v1; predicted
- Gcgr (Glucagon receptor): listed by NicheNet v1; predicted
- Ghrhr (Growth hormone-releasing hormone receptor): listed by NicheNet v1; predicted
- Gipr (Gastric inhibitory polypeptide receptor): listed by NicheNet v1; predicted
- Glp1r (Glucagon-like peptide 1 receptor): listed by NicheNet v1; predicted
- Glp2r (Glucagon-like peptide 2 receptor): listed by NicheNet v1; predicted
- Gpbar1 (G protein-coupled bile acid receptor 1): listed by NicheNet v1; predicted
- Gpr15 (G protein-coupled receptor 15): listed by NicheNet v1; predicted
- Gpr150 (Probable G protein-coupled receptor 150): listed by NicheNet v1; predicted
- Gpr176 (G protein-coupled receptor 176): listed by NicheNet v1; predicted
- Gpr25 (C-X-C chemokine receptor GPR25): listed by NicheNet v1; predicted
- Gpr27 (Probable G protein-coupled receptor 27): listed by NicheNet v1; predicted
- Gpr45 (Protein carrier GPR45): listed by NicheNet v1; predicted
- Gpr83 (G protein-coupled receptor 83): listed by NicheNet v1; predicted
- Gpr84 (G protein-coupled receptor 84): listed by NicheNet v1; predicted
- H7BX37: listed by OmniPath ligrecextra; stimulation; PMID 7782300, 9440501, 32811827, 8579602, 7612008, 33008599
- Hrh2 (Histamine H2 receptor): listed by NicheNet v1; predicted
- Htr4 (5-hydroxytryptamine receptor 4): listed by NicheNet v1; predicted
- Htr6 (5-hydroxytryptamine receptor 6): listed by NicheNet v1; predicted
- Htr7 (5-hydroxytryptamine receptor 7): listed by NicheNet v1; predicted
- Lhcgr (Lutropin-choriogonadotropic hormone receptor): listed by NicheNet v1; predicted
- Mc1r (Melanocyte-stimulating hormone receptor): listed by NicheNet v1; predicted
- Mc2r (Adrenocorticotropic hormone receptor): listed by NicheNet v1; predicted
- Mc3r (Melanocortin receptor 3): listed by NicheNet v1; predicted
- Mc4r (Melanocortin receptor 4): listed by NicheNet v1; predicted
- Mc5r (Melanocortin receptor 5): listed by NicheNet v1; predicted
- Npsr1 (Neuropeptide S receptor): listed by NicheNet v1; predicted
- Ptgdr (Prostaglandin D2 receptor): listed by NicheNet v1; predicted
- Ptger2 (Prostaglandin E2 receptor EP2 subtype): listed by NicheNet v1; predicted
- Ptger4 (Prostaglandin E2 receptor EP4 subtype): listed by NicheNet v1; predicted
- Ptgir (Prostacyclin receptor): listed by NicheNet v1; predicted
- Pth2r (Parathyroid hormone 2 receptor): listed by NicheNet v1; predicted
- Ramp1 (Receptor activity-modifying protein 1): listed by NicheNet v1; predicted
- Rxfp1 (Relaxin receptor 1): listed by NicheNet v1; predicted
- Rxfp2 (Relaxin receptor 2): listed by NicheNet v1; predicted
- Taar1 (Trace amine-associated receptor 1): listed by NicheNet v1; predicted

Ligand: Sct
Protein name: Secretin